H3K4me3 regulation by H3R2 methylation (yeast)
GO-CAM causal activity model. Organism: Saccharomyces cerevisiae S288C.

Activities:
1. histone H3R2 methyltransferase activity, enabled by HSL7 [direct assay: PMID 16921172, PMID 18515076]
   input: HHT1 [PMID 18515076]
   occurs in: chromatin [PMID 17898715, PMID 18515076]
   part of: negative regulation of transcription initiation-coupled chromatin remodeling [PMID 17898715]
   removes input for (-) step 3 (SPP1 histone H3 reader activity) [direct assay: PMID 18515076]
2. histone H3K4 dimethyltransferase activity, enabled by SET1 [direct assay: PMID 17898715]
   input: HHT1 [PMID 17898715]
   occurs in: chromatin [PMID 17898715]
   part of: transcription initiation-coupled chromatin remodeling [PMID 17898715]
   provides input for step 3 (SPP1 histone H3 reader activity) [direct assay: PMID 17898715]
3. histone H3 reader activity, enabled by SPP1 (part of Set1C/COMPASS complex) [direct assay: PMID 17898715]
   input: HHT1 [PMID 17898715]
   occurs in: chromatin [PMID 17898715]
   part of: transcription initiation-coupled chromatin remodeling [PMID 17898715]
   directly positively regulates (+) step 4 (SET1 histone H3K4 trimethyltransferase activity) [direct assay: PMID 17898715]
4. histone H3K4 trimethyltransferase activity, enabled by SET1 (part of Set1C/COMPASS complex) [direct assay: PMID 17898715]
   input: HHT1 [PMID 17898715]
   occurs in: chromatin [PMID 17898715]
   part of: transcription initiation-coupled chromatin remodeling [PMID 17898715]

Gene products: HHT1, HSL7, SET1, SPP1